Reaction: acetyl-CoA:ethanol O-acetyltransferase
KEGG reaction R11957

Equation
Acetyl-CoA + Ethanol <=> CoA + Ethyl acetate

Compounds
* CoA (C00010, C21H36N7O16P3S)
* Acetyl-CoA (C00024, C23H38N7O17P3S)
* Ethanol (C00469, C2H6O)
* Ethyl acetate (C00849, C4H8O2)

Substrate-product pairs
* CoA / Acetyl-CoA (RC00004)
* Ethanol / Ethyl acetate (RC00041)

Enzymes
* ethanol O-acetyltransferase (EC 2.3.1.268)

Orthologs
* ethanol O-acetyltransferase (EAT1, K22586): budding yeast EAT1

Cross-references
* RHEA: 55975
